Organism: Listeria welshimeri serovar 6b (strain ATCC 35897 / DSM 20650 / CCUG 15529 / CIP 8149 / NCTC 11857 / SLCC 5334 / V8)

Member: Phosphate acyltransferase, gene plsX (lwe1828), UniProt A0AJR4, EC 2.3.1.274
  a fatty acyl-[ACP] + phosphate = an acyl phosphate + holo-[ACP] [RHEA:42292]
  Location: Cytoplasm
  Function: Catalyzes the reversible formation of acyl-phosphate (acyl-PO(4)) from acyl-[acyl-carrier-protein] (acyl-ACP). This enzyme utilizes acyl-ACP as fatty acyl donor, but not acyl-CoA.
  Evidence for the pathway: by sequence model
Member: Glycerol-3-phosphate acyltransferase, gene plsY (lwe1301), UniProt A0AI87, EC 2.3.1.275
  an acyl phosphate + sn-glycerol 3-phosphate = a 1-acyl-sn-glycero-3-phosphate + phosphate [RHEA:34075]
  Location: Cell membrane; Multi-pass membrane protein
  Evidence for the pathway: by sequence model

Pathway: phospholipid metabolism (lipid metabolism) in Listeria welshimeri serovar 6b (strain ATCC 35897 / DSM 20650 / CCUG 15529 / CIP 8149 / NCTC 11857 / SLCC 5334 / V8).
